Wnt signaling modulation, Wnt inhibitor
KEGG network element N01442, Homo sapiens
Type: Reference

[Definition]
(SFRP,WIF1,CER1,NOTUM,TRABD2) -| WNT

[Steps]
1. (SFRP,WIF1,CER1,NOTUM,TRABD2) (((SFRP1, SFRP2, FRZB, SFRP4, SFRP5), WIF1, CER1, NOTUM, (TRABD2A, TRABD2B))) inhibits WNT (WNT1, WNT2, WNT2B, WNT3, WNT3A, WNT4, WNT5A, WNT5B, WNT6, WNT7A, WNT7B, WNT8A, WNT8B, WNT9A, WNT9B, WNT10A, WNT10B, WNT16).

[Genes]
  SFRP1; secreted frizzled related protein 1 (GeneID 6422)
  SFRP2; secreted frizzled related protein 2 (GeneID 6423)
  FRZB; frizzled related protein (GeneID 2487)
  SFRP4; secreted frizzled related protein 4 (GeneID 6424)
  SFRP5; secreted frizzled related protein 5 (GeneID 6425)
  WIF1; WNT inhibitory factor 1 (GeneID 11197)
  CER1; cerberus 1, DAN family BMP antagonist (GeneID 9350)
  NOTUM; notum, palmitoleoyl-protein carboxylesterase (GeneID 147111)
  TRABD2A; TraB domain containing 2A (GeneID 129293)
  TRABD2B; TraB domain containing 2B (GeneID 388630)
  WNT1; Wnt family member 1 (GeneID 7471)
  WNT2; Wnt family member 2 (GeneID 7472)
  WNT2B; Wnt family member 2B (GeneID 7482)
  WNT3; Wnt family member 3 (GeneID 7473)
  WNT3A; Wnt family member 3A (GeneID 89780)
  WNT4; Wnt family member 4 (GeneID 54361)
  WNT5A; Wnt family member 5A (GeneID 7474)
  WNT5B; Wnt family member 5B (GeneID 81029)
  WNT6; Wnt family member 6 (GeneID 7475)
  WNT7A; Wnt family member 7A (GeneID 7476)
  WNT7B; Wnt family member 7B (GeneID 7477)
  WNT8A; Wnt family member 8A (GeneID 7478)
  WNT8B; Wnt family member 8B (GeneID 7479)
  WNT9A; Wnt family member 9A (GeneID 7483)
  WNT9B; Wnt family member 9B (GeneID 7484)
  WNT10A; Wnt family member 10A (GeneID 80326)
  WNT10B; Wnt family member 10B (GeneID 7480)
  WNT16; Wnt family member 16 (GeneID 51384)

[Network maps]
  WNT signaling (nt06505)

[Pathways]
  Wnt signaling pathway (hsa04310)

[References]
  Yu F et al. Wnt/beta-catenin signaling in cancers and targeted therapies. Signal Transduct Target Ther 6:307 (2021) PMID:34456337
